Pathway: tRNA modification
Organism: Xanthomonas oryzae pv. oryzae (strain MAFF 311018)

Class: tRNA modification

Member: tRNA-cytidine(32) 2-sulfurtransferase, gene ttcA (XOO4159), UniProt Q2NXR3, EC 2.8.1.-
  cytidine(32) in tRNA + S-sulfanyl-L-cysteinyl-[cysteine desulfurase] + AH2 + ATP => 2-thiocytidine(32) in tRNA + L-cysteinyl-[cysteine desulfurase] + A + AMP + diphosphate + H(+) [RHEA:57048]
  Cofactors: Mg(2+), [4Fe-4S] cluster
  Location: Cytoplasm
  Function: Catalyzes the ATP-dependent 2-thiolation of cytidine in position 32 of tRNA, to form 2-thiocytidine (s(2)C32). The sulfur atoms are provided by the cysteine/cysteine desulfurase (IscS) system.
  Evidence for the pathway: by sequence model
